Curated chemical-gene interactions, Comparative Toxicogenomics Database
Organism: Homo sapiens

The compound results in increased expression of mRNA:
- CDKN1A, FAS, GADD45A, POLH (PMID 25125662)
- FOS, JUN, TREX1 (PMID 23578789)

The compound results in increased expression of protein:
- FOS, JUN, TREX1 (PMID 23578789)
- POLH, TP53 (PMID 25125662)

The compound results in increased expression of protein modified form:
- H2AX, TP53 (PMID 25125662)

The compound results in increased activity of protein:
- HSF1 (PMID 34170685)

Interactions in context:
- FOS mutant form inhibits the reaction [the compound results in increased expression of TREX1 mRNA] (PMID 23578789)
- the compound promotes the reaction [JUN protein binds to TREX1 promoter] (PMID 23578789)
- JUN mutant form inhibits the reaction [the compound results in increased expression of TREX1 mRNA] (PMID 23578789)
- MGMT protein results in decreased susceptibility to the compound (PMID 12970393, 16039682, 20556481)
- Dactinomycin inhibits the reaction [the compound results in increased expression of POLH mRNA] (PMID 25125662)
- the compound promotes the reaction [TP53 protein binds to POLH promoter] (PMID 25125662)
- pifithrin inhibits the reaction [the compound results in increased expression of POLH mRNA] (PMID 25125662)
- pifithrin inhibits the reaction [the compound results in increased expression of POLH protein] (PMID 25125662)
- POLH protein results in decreased susceptibility to the compound (PMID 25125662)
- TREX1 affects the susceptibility to the compound (PMID 23578789)

Effects on cell and tissue processes:
- the compound results in decreased DNA replication, in Neuroglia, Cell Line, Tumor (PMID 25125662)
- [the compound results in increased expression of POLH protein] which results in increased interstrand cross-link repair, in Neuroglia, Cell Line, Tumor (PMID 25125662)
- the compound results in increased positive regulation of cell death, in Neuroglia, Cell Line, Tumor (PMID 25125662)
- O(6)-benzylguanine promotes the reaction [the compound results in increased positive regulation of cell death], in Neuroglia, Cell Line, Tumor (PMID 25125662)
- pifithrin promotes the reaction [the compound results in increased positive regulation of cell death], in Neuroglia, Cell Line, Tumor (PMID 25125662)
- POLH protein inhibits the reaction [the compound results in increased positive regulation of cell death], in Neuroglia, Cell Line, Tumor (PMID 25125662)
- the compound results in decreased positive regulation of DNA replication, in Neuroglia, Cell Line, Tumor (PMID 25125662)

Compound: fotemustine (MeSH C054368)
